A biochemical reaction

## Equation
Zymosterol <=> 5alpha-Cholesta-7,24-dien-3beta-ol

## Compounds
- Zymosterol (C05437, C27H44O)
- 5alpha-Cholesta-7,24-dien-3beta-ol (C05439, C27H44O)

## Substrate-product pairs
- Zymosterol / 5alpha-Cholesta-7,24-dien-3beta-ol (RC00911)

## Pathways
- Steroid biosynthesis (map00100)
- Metabolic pathways (map01100)

This reaction is delta8,24-cholestadien-3beta-ol delta7-delta8-isomerase.
KEGG reaction R04804

## Enzymes
- cholestenol Delta-isomerase (EC 5.3.3.5)

## Orthologs
- cholestenol Delta-isomerase (EBP, K01824): human EBP; Arabidopsis HYD1
